Regulon: TreR regulon
Organism: Enterococcus faecalis V583
Source: RegPrecise 3
Regulator type: Transcription factor
Regulation mode: repressor
Size: 4 genes in 3 operons
Method: comparative genomics reconstruction; positions are relative to the first gene's start codon
Biological process: Trehalose utilization
Effector: Trehalose-6-phosphate
Regulator family: GntR/Others
Regulator locus tag: EF3156
Regulog: TreR - Enterococcaceae

Regulated operons:
- treP. Sites: ATGATGTATATACAACTT at -52 (score 5.3); TAATTGTATATACAAGTT at -35 (score 5.6). Genes: treP (EF2213): Trehalose-specific PTS system, EIIABC component (EC 2.7.1.69).
- trePP-pgmB. Site: AACATGTCTATACAAGTT at -411 (score 6.1). Genes: trePP (EF3157): Trehalose 6-phosphate phosphorylase (EC 2.4.1.216); pgmB (EF3158): Beta-phosphoglucomutase (EC 5.4.2.6).
- treR. Site: AACTTGTATAGACATGTT at -276 (score 6.1). Genes: treR (EF3156): Trehalose utilization transcriptional regulator TreR, GntR family.
